Ras-related protein Rab-35
KEGG ortholog K07876
Symbol: RAB35, RAB1C

[Pathways]
* Endocytosis (map04144)

[Functional classification]
* KEGG Orthology (KO) > Brite Hierarchies > Protein families: genetic information processing > Membrane trafficking
* KEGG Orthology (KO) > Brite Hierarchies > Protein families: signaling and cellular processes > Exosome
* KEGG Orthology (KO) > Brite Hierarchies > Protein families: signaling and cellular processes > GTP-binding proteins
* Membrane trafficking > Protein recycling > Rab GTPases and associated proteins > Rab GTPases
* Exosome > Exosomal proteins > Exosomal proteins of haemopoietic cells  (B-cell, T-cell, DC-cell, reticulocyte, and mast cell)
* Exosome > Exosomal proteins > Exosomal proteins of other body fluids (saliva and urine)
* Exosome > Exosomal proteins > Exosomal proteins of colorectal cancer cells
* GTP-binding proteins > Small (monomeric) G-proteins > Rab Family > Rab1/35 [OT]

[Genes in model organisms]
* Homo sapiens (human): RAB35
* Mus musculus (house mouse): Rab35
* Drosophila melanogaster (fruit fly): Rab35
* Caenorhabditis elegans (nematode): rab-35
* Rattus norvegicus (rat): Rab35
* Danio rerio (zebrafish): si:dkey-16l2.16, rab35b, rab35a

[References]
* Kouranti I et al. Rab35 regulates an endocytic recycling pathway essential for the terminal steps of cytokinesis. Curr Biol 16:1719-25 (2006) doi:10.1016/j.cub.2006.07.020
